Regulator: hsa-mir-224-5p
Type: microRNA
Organism: Homo sapiens
Identifier: URS0000D55DFB_9606

Targets:
hsa-mir-224-5p (microRNA) represses the expression of ADAM17 by post transcriptional regulation. PMID 31207072